upf1 (ZFIN:ZDB-GENE-040426-2836)
GO-CAM causal activity model. Organism: Danio rerio.

Annotated activities:
- upf1 acts causally upstream of or within nuclear-transcribed mRNA catabolic process [genetic interaction: PMID 28648842]
- upf1 acts causally upstream of or within nuclear-transcribed mRNA catabolic process, nonsense-mediated decay [mutant phenotype: PMID 19414594]
- upf1 acts causally upstream of or within chordate embryonic development [mutant phenotype: PMID 19414594]